Ergotamine
Rattus norvegicus, Comparative Toxicogenomics Database, MeSH D004878

Interactions in context:
- Ergotamine inhibits the reaction [Nitroglycerin results in increased expression of CALCA protein] (PMID 19121572)
- Ergotamine inhibits the reaction [Nitroglycerin results in increased expression of FOS protein] (PMID 19121572)
